Organism: Idiomarina loihiensis L2TR
Source: RegPrecise 3
Regulator type: Transcription factor
Regulation mode: activator
Size: 3 genes in 1 operons
Method: comparative genomics reconstruction; positions are relative to the first gene's start codon

Regulated operons:
- merT-merP-merA. Site: CTTCCGTAGTGAGGTACGGGTT at -66 (score 5.3). Genes: merT (IL1644): Mercury uptake inner membane protein; merP (IL1645): Periplasmic mercury(+2) binding protein; merA (IL1646): Mercuric ion reductase (EC 1.16.1.1).

Regulon: MerR regulon
Biological process: Mercury resistance
Effector: Mercury ion, (Hg2+)
Regulator family: MerR
Regulator locus tag: IL1643
Regulog: MerR - Alteromonadales
